Caption: Schematic of the mitochondrial proline metabolic pathway in T. cruzi and its role in bioenergetics. Proline must be taken up from extracellular medium into mitochondria, where it is further oxidized into P5C by FAD-dependent TcProDH concomitantly with the production of FADH2. Next, the P5C is spontaneously converted into γGS, which is enzymatically converted to l-Glu. The TcP5CDH localizes within the inner mitochondrial membrane (IMM) and faces the matrix space, where the conversion of γGS into glutamate occurs at neutral pH. The glutamate produced can be deaminated into α-ketoglutarate (α-KG) and further oxidized in the tricarboxylic acid cycle (TCA), where substrate level phosphorylation can occur at a sufficient succinyl-CoA synthetase level (). Because the function of the NADH:ubiquinone reductase complex appears limited in T. cruzi (, ), NADH can be reoxidized by fumarate reductase (FMR) to produce succinate. Next, e− contained in FADH2 and NADH are transferred (dashed arrows) to the ubiquinone (UQ) pool to a similar degree as succinate dehydrogenase (SDH), promoting the synthesis of ATP by proton F0F1-ATP synthase via the oxidative phosphorylation process. P5C-dependent ATP production is susceptible to inhibition by antimycin-A (AA) at the level of the cytochrome c reductase complex level, thus supporting the above described assumption. However, subsequent protein associations within the mitochondria of this parasite cannot be excluded (gray arrow).
Paper: Role of Δ1-Pyrroline-5-Carboxylate Dehydrogenase Supports Mitochondrial Metabolism and Host-Cell Invasion of Trypanosoma cruzi. Brian S. Mantilla, et al. J Biol Chem. 2015 Mar 20;290(12):7767-7790. PMC4367278, F12
Pathway figure: Mitochondrial proline metabolic pathway
